Organism: Mus musculus
Source: CORUM
Purification: coimmunoprecipitation
Reference: PMID 16641999

Subunits (2):
- Nrsn1 (neurensin 1): Neurensin-1 
- Tmed10 (transmembrane p24 trafficking protein 10): Transmembrane emp24 domain-containing protein 10

Complex: TMP21-P24 complex
Functions: vesicle-mediated transport; endoplasmic reticulum; Golgi apparatus
